Pathway: lipoprotein biosynthesis (N-acyl transfer)
Organism: Pseudomonas putida (strain ATCC 47054 / DSM 6125 / CFBP 8728 / NCIMB 11950 / KT2440)

Class: Protein modification

Member: Apolipoprotein N-acyltransferase, gene lnt (PP_4790), UniProt Q88DN4, EC 2.3.1.269
  N-terminal S-1,2-diacyl-sn-glyceryl-L-cysteinyl-[lipoprotein] + a glycerophospholipid = N-acyl-S-1,2-diacyl-sn-glyceryl-L-cysteinyl-[lipoprotein] + a 2-acyl-sn-glycero-3-phospholipid + H(+) [RHEA:48228]
  Location: Cell inner membrane; Multi-pass membrane protein
  Evidence for the pathway: by sequence model
